polygodial
Homo sapiens, Comparative Toxicogenomics Database, MeSH C034380

Polygodial results in increased expression of protein:
- BAX (PMID 30935903)

Polygodial results in decreased expression of protein:
- BCL2 (PMID 30935903)

Polygodial results in increased activity of protein:
- CASP3 (PMID 30935903)

Polygodial results in increased cleavage of protein:
- CASP9 (PMID 30935903)

Polygodial results in decreased activity of protein:
- HTR3A (PMID 26456648)

Effects on cell and tissue processes:
- polygodial results in increased apoptotic process, in Skin, Cell Line, Tumor (PMID 30935903)
- polygodial results in decreased cell growth, in Skin, Cell Line, Tumor (PMID 30935903)
- polygodial results in increased cellular response to DNA damage stimulus, in Skin, Cell Line, Tumor (PMID 30935903)
- polygodial results in increased reactive oxygen species biosynthetic process, in Skin, Cell Line, Tumor (PMID 30935903)
